Organism: Homo sapiens
Source: CORUM
Cell line: HEK 293T cells
Purification: coimmunoprecipitation
Reference: PMID 16332960

Subunits (2):
- WWTR1 (WW domain containing transcription regulator 1): WW domain-containing transcription regulator protein 1
- YAP1 (Yes1 associated transcriptional regulator): Transcriptional coactivator YAP1

Complex: WWTR1-YAP1 complex
Synonyms: TAZ-YAP complex
Functions: DNA-templated transcription
